Relations of Homo sapiens LINC00602 in Comparative Toxicogenomics Database, through Pathway Commons

LINC00602 is affected by aflatoxin B1 [PMID 27153756]; cisplatin [PMID 27392435]; malathion [PMID 37047231]; pentanal [PMID 26079696].